Reaction: 2 H(+) (MNXM1) + Cardiolipin (tetraoctadecanoyl, n-C18:0) (MNXM5079) + glycerol (MNXM89612) = 2 distearoyl phosphatidylglycerol (MNXM737492)
Mass and charge balanced.
Compounds:
- H(+) (MNXM1; mnx:PROTON), H, charge 1, SMILES [H+]
- Cardiolipin (tetraoctadecanoyl, n-C18:0) (MNXM5079; biggM:clpn180), C81H156O17P2, charge -2, SMILES CCCCCCCCCCCCCCCCCC(=O)OCC(COP(=O)([O-])OCC(O)COP(=O)([O-])OCC(COC(=O)CCCCCCCCCCCCCCCCC)OC(=O)CCCCCCCCCCCCCCCCC)OC(=O)CCCCCCCCCCCCCCCCC
- glycerol (MNXM89612; chebi:17754), C3H8O3, charge 0, SMILES OCC(O)CO
- distearoyl phosphatidylglycerol (MNXM737492; chebi:61056), C42H83O10P, charge 0, SMILES CCCCCCCCCCCCCCCCCC(=O)OCC(COP(=O)(O)OCC(O)CO)OC(=O)CCCCCCCCCCCCCCCCC

The same reaction in each source database:
- BiGG: Glycerol + Cardiolipin (tetraoctadecanoyl, n-C18:0) = 2 Phosphatidylglycerol (dioctadecanoyl, n-C18:0)
- BiGG: Cardiolipin (tetraoctadecanoyl, n-C18:0) + Glycerol = 2 Phosphatidylglycerol (dioctadecanoyl, n-C18:0)
- VMH: 2 Phosphatidylglycerol (dioctadecanoyl, n-C18:0) => Glycerol + cardiolipin (tetraoctadecanoyl, n-C18:0)

Names: Cardiolipin synthase (n-C18:0); Cardiolipin synthase (periplasmic, n-C18:0)

Source identifiers: BiGG CLPNS180, BiGG CLPNS180pp, VMH CLPNS180
MetaNetX MNXR96787
